# Ketamine Drug Metabolism Action Pathway (PW145307)

Organism: Homo sapiens
Category: Drug Action

## Compounds and other labels in the diagram
Ketamine